Reaction: alpha-D-xylosyl-(1->6)-beta-D-glucosyl- (1->4)-beta-D-glucose (MNXM22492) + alpha-D-Xyl-(1->6)-[alpha-D-Xyl-(1->6)-beta-D-Glc-(->4)]-beta-D-Glc (MNXM9250) = XXXG xyloglucan oligosaccharide (MNXM5333) + H2O (WATER)
Mass and charge balanced.
Compounds:
- alpha-D-xylosyl-(1->6)-beta-D-glucosyl- (1->4)-beta-D-glucose (MNXM22492; metacycM:ALPHA-D-XYLOSYL-1-6-BETA-D-GLUCOS), C17H30O15, charge 0, SMILES OC[C@H]1O[C@@H](O)[C@H](O)[C@@H](O)[C@@H]1O[C@@H]1O[C@H](CO[C@H]2OC[C@@H](O)[C@H](O)[C@H]2O)[C@@H](O)[C@H](O)[C@H]1O
- alpha-D-Xyl-(1->6)-[alpha-D-Xyl-(1->6)-beta-D-Glc-(->4)]-beta-D-Glc (MNXM9250; chebi:137466), C22H38O19, charge 0, SMILES O[C@@H]1[C@@H](O)[C@H](O[C@H]2[C@H](O)[C@@H](O)[C@H](O)O[C@@H]2CO[C@H]2OC[C@@H](O)[C@H](O)[C@H]2O)O[C@H](CO[C@H]2OC[C@@H](O)[C@H](O)[C@H]2O)[C@H]1O
- XXXG xyloglucan oligosaccharide (MNXM5333; metacycM:CPD-13375), C39H66O33, charge 0, SMILES OC[C@H]1OC(O)[C@H](O)[C@@H](O)[C@@H]1O[C@@H]1O[C@H](CO[C@H]2OC[C@@H](O)[C@H](O)[C@H]2O)[C@@H](O[C@@H]2O[C@H](CO[C@H]3OC[C@@H](O)[C@H](O)[C@H]3O)[C@@H](O[C@@H]3O[C@H](CO[C@H]4OC[C@@H](O)[C@H](O)[C@H]4O)[C@@H](O)[C@H](O)[C@H]3O)[C@H](O)[C@H]2O)[C@H](O)[C@H]1O
- H2O (WATER; mnx:WATER), H2O, charge 0, SMILES [H]O[H]

The same reaction in each source database:
- MetaCyc: XXXG xyloglucan oligosaccharide + H2O => alpha-D-xylosyl-(1->6)-beta-D-glucosyl-(1->4)-[alpha-D-xylose-(1,6)-]-beta-D-glucose + alpha-D-xylosyl-(1->6)-beta-D-glucosyl- (1->4)-beta-D-glucose
- ModelSEED: H2O + XXXG xyloglucan oligosaccharide = alpha-D-xylosyl-(1->6)-beta-D-glucosyl- (1->4)-beta-D-glucose + alpha-D-xylosyl-(1->6)-beta-D-glucosyl- (1->4)-beta-D-glucosyl-(6->1)-alpha-D-xylose

Names: oligoxyloglucan reducing-end-specific cellobiohydrolase; 3.2.1.150-RXN.c; oligoxyloglucan reducing-end cellobiohydrolase; 3.2.1.150-RXN.e
EC numbers: 3.2.1.150 (oligoxyloglucan reducing-end-specific cellobiohydrolase)
Source identifiers: MetaCyc 3.2.1.150-RXN, ModelSEED rxn17928, ModelSEED rxn17929
MetaNetX MNXR115346
